Organism: Synechocystis sp. PCC 6803
Source: CollecTF

Repressed targets (2):
Operon SYNGTS_1200 to SYNGTS_1201
  - SYNGTS_1200: site ATAATTATTCTATCTAATA at NC_017277.1:1324353-1324371, Northern blot, PSSM site search, PMID 15150218
  - SYNGTS_1201

Regulon: PerR regulon
Regulator gene: P74739
